RHEA:34343: (20R,22R)-20,22-dihydroxycholesterol + 2 reduced [adrenodoxin] + O2 + 2 H(+) = 4-methylpentanal + pregnenolone + 2 oxidized [adrenodoxin] + 2 H2O

Left side:
- (20R,22R)-20,22-dihydroxycholesterol: CHEBI:1294; formula C27H46O3, charge 0; SMILES CC(C)CC[C@@H](O)[C@](C)(O)[C@H]1CC[C@H]2[C@@H]3CC=C4C[C@@H](O)CC[C@]4(C)[C@H]3CC[C@]12C
- O2 [dioxygen]: CHEBI:15379; formula O2, charge 0; SMILES O=O
- 2 x reduced [adrenodoxin]: GENERIC:9998; reactive part [2Fe-2S](1+) (CHEBI:33738)
- 2 x H(+) [hydron]: CHEBI:15378; formula H, charge 1; SMILES [H+]
Right side:
- 4-methylpentanal: CHEBI:17998; formula C6H12O, charge 0; SMILES CC(C)CCC=O
- pregnenolone: CHEBI:16581; formula C21H32O2, charge 0; SMILES CC(=O)[C@H]1CC[C@H]2[C@@H]3CC=C4C[C@@H](O)CC[C@]4(C)[C@H]3CC[C@]12C
- 2 x oxidized [adrenodoxin]: GENERIC:9999; reactive part [2Fe-2S](2+) (CHEBI:33737)
- 2 x H2O [water]: CHEBI:15377; formula H2O, charge 0; SMILES O
Reaction SMILES (left to right): [H][C@@]12CC=C3C[C@@H](O)CC[C@]3(C)[C@@]1([H])CC[C@@]1(C)[C@@]2([H])CC[C@]1([H])[C@@](C)(O)[C@H](O)CCC(C)C.S1[Fe]S[Fe+]1.S1[Fe]S[Fe+]1.O=O.[H+].[H+]>>CC(C)CCC=O.[H][C@@]12C/C=C3/C[C@@H](O)CC[C@]3(C)[C@@]1([H])CC[C@]1(C)[C@@H](C(C)=O)CC[C@@]21[H].S1[Fe+]S[Fe+]1.S1[Fe+]S[Fe+]1.[H]O[H].[H]O[H]
Status: approved, chemically balanced.
Cross-references: MetaCyc RXN66-339; KEGG R03933
Comment: RHEA:34343 part of RHEA:35739

Enzymes curated in Swiss-Prot (11 proteins, 11 organisms):
- Bos taurus (Bovine): CYP11A1, Cholesterol side-chain cleavage enzyme, mitochondrial (P00189; physiological direction left-to-right; experimental; PMID:11412116)
- Homo sapiens (Human): CYP11A1, Cholesterol side-chain cleavage enzyme, mitochondrial (P05108; physiological direction left-to-right; experimental; PMID:21636783)
- Capra hircus (Goat): CYP11A1, Cholesterol side-chain cleavage enzyme, mitochondrial (P79153; physiological direction left-to-right; by similarity)
- Equus caballus (Horse): CYP11A1, Cholesterol side-chain cleavage enzyme, mitochondrial (O46515; physiological direction left-to-right; by similarity)
- Macaca fascicularis (Crab-eating macaque) (Cynomolgus monkey): CYP11A1, Cholesterol side-chain cleavage enzyme, mitochondrial (Q2XV99; physiological direction left-to-right; by similarity)
- Mesocricetus auratus (Golden hamster): CYP11A1, Cholesterol side-chain cleavage enzyme, mitochondrial (Q9EPT4; physiological direction left-to-right; by similarity)
- Mus musculus (Mouse): Cyp11a1, Cholesterol side-chain cleavage enzyme, mitochondrial (Q9QZ82; physiological direction left-to-right; by similarity)
- Oryctolagus cuniculus (Rabbit): CYP11A1, Cholesterol side-chain cleavage enzyme, mitochondrial (Q28827; physiological direction left-to-right; by similarity)
- Ovis aries (Sheep): CYP11A1, Cholesterol side-chain cleavage enzyme, mitochondrial (P79202; physiological direction left-to-right; by similarity)
- Rattus norvegicus (Rat): Cyp11a1, Cholesterol side-chain cleavage enzyme, mitochondrial (P14137; physiological direction left-to-right; by similarity)
- Sus scrofa (Pig): CYP11A1, Cholesterol side-chain cleavage enzyme, mitochondrial (P10612; physiological direction left-to-right; by similarity)

Literature: PMID:21159775, PMID:21636783, PMID:1238395, PMID:3011431, PMID:7217084
